Detailed illustration of the experiment
Bungeanum Improves Cognitive Dysfunction and Neurological Deficits in D-Galactose-Induced Aging Mice via Activating PI3K/Akt/Nrf2 Signaling Pathway. Meihuan Zhao, et al. Front Pharmacol. 2020;11:71. PMC7052015, F1

A detailed illustration of the experiment.

Text mining of the figure suggests these Homo sapiens genes: CAT, KEAP1, MAF
